Pathway figure: Direct targets of the ethyl acetate extract from decoction of Sargentodoxa cuneata (EAdSc) action on the NOD-like receptor signaling pathway
Paper: Anti-Ulcerative Colitis Effects and Active Ingredients in Ethyl Acetate Extract from Decoction of Sargentodoxa cuneata. Piao Yu, et al. Molecules. 2023 Nov;28(22). PMC10675221, F3
Automatic matches of the figure's words to Homo sapiens gene names (unchecked): HEY, MCU, TANK, SLA, IL2

Caption: The direct targets of the ethyl acetate extract from decoction of Sargentodoxa cuneata (EAdSc) action on the NOD-like receptor signaling pathway. The targets are marked in red
